microRNA: hsa-miR-4666b
Species: Homo sapiens
Database: miRTarBase
Content: experimentally tested microRNA to target interactions; genes are those of the organism named

Weak evidence from HITS-CLIP, PMID 19536157 (4):
- TNRC6C (trinucleotide repeat containing adaptor 6C)
- SNED1 (sushi, nidogen and EGF like domains 1)
- CPT1A (carnitine palmitoyltransferase 1A)
- NIPBL (NIPBL cohesin loading factor)

Weak evidence from HITS-CLIP, PMID 23313552 (5):
ETS1, MGRN1, RSBN1, PPP1R10, ZNF529

Weak evidence from HITS-CLIP, PMID 23824327 (8):
CFAP418 CYP24A1 FNIP2 MACC1 PLXNA4 PTCD2 SLC7A2 SPN

Weak evidence from HITS-CLIP, PMID 24906430 (1):
BNC2

Weak evidence from HITS-CLIP, PMID 27418678 (4):
EOGT TBC1D16 TNR VCAN

Weak evidence from HITS-CLIP, PMID 28735896 (1):
- DR1 (down-regulator of transcription 1)

Weak evidence from PAR-CLIP, HITS-CLIP, PMID 21572407 (1):
- UBR3 (ubiquitin protein ligase E3 component n-recognin 3)

Weak evidence from PAR-CLIP, PMID 20371350 (9):
ZNF711, KLHL15, RBM12B, NHS, ZFHX2, KRAS, ALKBH5, FLVCR1, LIN28B

Weak evidence from PAR-CLIP, PMID 21572407 (8):
- GDE1 (glycerophosphodiester phosphodiesterase 1)
- HOXA10 (homeobox A10)
- ORC4 (origin recognition complex subunit 4)
- PLP1 (proteolipid protein 1)
- PURA (purine rich element binding protein A)
- RLIM (ring finger protein, LIM domain interacting)
- UEVLD (UEV and lactate/malate dehyrogenase domains)
- ZFP82 (ZFP82 zinc finger protein)

Weak evidence from PAR-CLIP, PMID 22012620 (5):
- ART4 (ADP-ribosyltransferase 4 (inactive) (Dombrock blood group))
- FOXN3 (forkhead box N3)
- HTR7 (5-hydroxytryptamine receptor 7)
- LINC03122 (long independently transcribed non-coding RNA 3122)
- MYO10 (myosin X)

Weak evidence from PAR-CLIP, PMID 22100165 (3):
KARS1, PDE3A, CYP11B2

Weak evidence from PAR-CLIP, PMID 23446348 (6):
ZNF154 SLC7A14 ZNF134 NLGN4X MIPOL1 ASB11

Weak evidence from PAR-CLIP, PMID 23592263 (8):
- BCL3 (BCL3 transcription coactivator)
- CASP3 (caspase 3)
- EIF1 (eukaryotic translation initiation factor 1)
- LASP1 (LIM and SH3 protein 1)
- PCSK2 (proprotein convertase subtilisin/kexin type 2)
- SSBP2 (single stranded DNA binding protein 2)
- SUV39H1 (SUV39H1 histone lysine methyltransferase)
- ZNF24 (zinc finger protein 24)

Weak evidence from PAR-CLIP, PMID 24398324 (1):
HNRNPF

Weak evidence from PAR-CLIP, PMID 26701625 (3):
KLHL21, NFIC, PRR12

Weak evidence from PAR-CLIP, PMID 27292025 (1):
- OLFML2A (olfactomedin like 2A)
